Glycerophospholipid metabolism in Nitrosomonas europaea (strain ATCC 19718 / CIP 103999 / KCTC 2705 / NBRC 14298)

Class: Membrane lipid metabolism

Member: Glycerol-3-phosphate dehydrogenase [NAD(P)+], gene gpsA (NE2208), UniProt Q82SU6, EC 1.1.1.94
  dihydroxyacetone phosphate + NADH + H(+) => sn-glycerol 3-phosphate + NAD(+) [RHEA:11092]
  dihydroxyacetone phosphate + NADPH + H(+) => sn-glycerol 3-phosphate + NADP(+) [RHEA:11096]
  Location: Cytoplasm
  Evidence for the pathway: by sequence model
